PHA2 (SGD:S000005260)
Organism: Saccharomyces cerevisiae S288C
Type: Gene Ontology causal activity model

Annotated activities:
- PHA2 acts in L-phenylalanine biosynthetic process [mutant phenotype: PMID 1532796]
- PHA2 has prephenate dehydratase activity [mutant phenotype: PMID 1532796]
Other statements:
- PHA2 (located in cytoplasm) [high throughput direct assay: PMID 14562095]